Text mining of the figure suggests these Homo sapiens genes: AGRP, NPY, POMC, PNPLA3

Caption: The “cross-talk” between liver and peripheral organs in the pathogenesis of NAFLD. The impairment of the hypothalamic signaling pathway due to mutations (Leptin receptor and MC4R) by affecting the appetite or inflammation leads to the development of obesity and NAFLD. Dysfunction of adipose tissue in obesity, lipodystrophy or insulin resistance provides a source of excess fat and release of adipokines such as Leptin, Adiponectin, Resistin, and proinflammatory cytokines such as TNF-α and IL-6 that participated in the pathogenesis of NAFLD. In addition, emerging evidence suggests that an altered gut permeability consequently affect circulating levels of molecular such as LPS, FFA, bile acid, and to the release of pro-inflammatory cytokines by the regulation of TLR and FXR further influence the development and progression of NAFLD, recognized as effect of gut–liver axis. In the liver, the dysregulation of lipid de novo lipogenesis and imbalance of lipid influx and efflux causes lipotoxicity and may result in mitochondrial dysfunction, overproduction of ROS and ER stress as well as the consequent activation of inflammatory responses, thus influencing the risk of progression of NAFLD to NASH, as observed in obesity and insulin resistance
Paper: New insight into inter-organ crosstalk contributing to the pathogenesis of non-alcoholic fatty liver disease (NAFLD). Xu Zhang, et al. Protein Cell. 2018 Feb;9(2):164-177. PMC5818366, F1
Pathway figure: “cross-talk” between liver and peripheral organs in the pathogenesis of NAFLD
